lauric acid
organism not stated, Comparative Toxicogenomics Database, MeSH C030358

Interactions in context:
- lauric acid inhibits the reaction [8-anilino-1-naphthalenesulfonic acid binds to TTR protein] (PMID 22859314)
